MNXR201418: reaction in the MetaNetX namespace

Reaction: cholesteryl 3-beta-D-xyloside + N-(9Z-octadecenoyl)-sphing-4-enine = beta-D-xylosyl-(1<->1')-N-(9Z-octadecenoyl)-sphing-4-enine + cholesterol
Mass and charge balanced.
Compounds:
- cholesteryl 3-beta-D-xyloside (MNXM1131834; chebi:189067), C32H54O5, charge 0, SMILES CC(C)CCC[C@@H](C)[C@H]1CC[C@H]2[C@@H]3CC=C4C[C@@H](O[C@@H]5OC[C@@H](O)[C@H](O)[C@H]5O)CC[C@]4(C)[C@H]3CC[C@]12C
- N-(9Z-octadecenoyl)-sphing-4-enine (MNXM46121; chebi:77996), C36H69NO3, charge 0, SMILES CCCCCCCC/C=C\CCCCCCCC(=O)N[C@@H](CO)[C@H](O)/C=C/CCCCCCCCCCCCC
- beta-D-xylosyl-(1<->1')-N-(9Z-octadecenoyl)-sphing-4-enine (MNXM1376361; chebi:189081), C41H77NO7, charge 0, SMILES CCCCCCCC/C=C\CCCCCCCC(=O)N[C@@H](CO[C@@H]1OC[C@@H](O)[C@H](O)[C@H]1O)[C@H](O)/C=C/CCCCCCCCCCCCC
- cholesterol (MNXM726122; chebi:16113), C27H46O, charge 0, SMILES CC(C)CCC[C@@H](C)[C@H]1CC[C@H]2[C@@H]3CC=C4C[C@@H](O)CC[C@]4(C)[C@H]3CC[C@]12C

The same reaction in each source database:
- Rhea 70251: beta-D-xylosyl-(1<->1')-N-(9Z-octadecenoyl)-sphing-4-enine + cholesterol = cholesteryl 3-beta-D-xyloside + N-(9Z-octadecenoyl)-sphing-4-enine
